Phosphatidylethanolamine biosynthesis in Vibrio vulnificus (strain CMCP6)

Class: Phospholipid metabolism

Sub-pathway: phosphatidylethanolamine from CDP-diacylglycerol
Step 2 of 2: Phosphatidylserine decarboxylase proenzyme, gene psd (VV1_1284), UniProt Q8DCV8, EC 4.1.1.65
  a 1,2-diacyl-sn-glycero-3-phospho-L-serine + H(+) = a 1,2-diacyl-sn-glycero-3-phosphoethanolamine + CO2 [RHEA:20828]
  Cofactors: pyruvate
  Location: Cell membrane; Peripheral membrane protein
  Evidence for the pathway: by sequence model
